Water Pollutants, Chemical
Lepomis macrochirus, Comparative Toxicogenomics Database, MeSH D014874

Water Pollutants, Chemical results in increased activity of protein:
- ESR1 (PMID 29277902)
